Pathway: L-methionine biosynthesis via de novo pathway
Organism: Staphylococcus aureus (strain JH9)

Class: Amino-acid biosynthesis

Sub-pathway: L-methionine from L-homocysteine (MetE route)
Step 1 of 1: 5-methyltetrahydropteroyltriglutamate--homocysteine methyltransferase, gene metE (SaurJH9_0404), UniProt A5IPT7, EC 2.1.1.14
  5-methyltetrahydropteroyltri-L-glutamate + L-homocysteine = tetrahydropteroyltri-L-glutamate + L-methionine [RHEA:21196]
  Cofactors: Zn(2+)
  Evidence for the pathway: by sequence model
